Pathway figure: Networks of candidate cancer genes predicted by MUFFINN and their direct neighbors on HumanNet
Paper: MUFFINN: cancer gene discovery via network analysis of somatic mutation data. Ara Cho, et al. Genome Biol. 2016;17:129. PMC4918128, Fig. 7
Candidate Homo sapiens genes, from OCR of the figure and alias matching: HNRNPL, GMPS, DDB1, MTA2, NF1, SPEN, TEX10, EP300, CHD4, NRAS, TP53, KRAS, EED, SUZ12, CDK4, PA2G4, PTEN, CSNK2A1, MYOM1, CUL1, BCOR, PRPF8, ALG6, PCDH1, LRPPRC, PAK2, VPS33B, KATNAL1, PTK6, VHL, SULF1, RANBP2, AEBP1, PDGFRA, CSF1R, PLAU, FN1, MAP2K7, LRRK2, VCAN, TRIO, CACNA1C, TTN, PPM1A, KALRN, EPHB1, DLG2, FBLN2, MMP2, CACNA1A, MAGI2, FBN1, FBLN1, MYO3A, ROS1, MKI67, FLT4, THBS1, VWF, WNK1, TIE1, CTNNB1

Caption: Networks of candidate cancer genes predicted by MUFFINN and their direct neighbors on HumanNet. Networks are visualized using Cytoscape for a HDAC1, b APEX1, c FN1, and d PPM1A. Edge thickness represents edge weight (likelihood of two genes being involved in the same pathway) by HumanNet and node color scale represents the mutational frequency of each gene, where higher mutation frequency is indicated as more reddish color. Genes with no mutation occurrence at all are indicated as an empty node. The subjected candidate genes, their neighboring candidate genes, and other genes are represented as hexagonal, rectangular, and circular nodes, respectively. Genes for each enriched pathway are grouped by a curved box
